A molecular map in Homo sapiens.

Interactions:
1. holo-transferrin (Fe3+:TF) + TFR2 [neuron] => transferrin receptor 2 complex (TFR2:holo-transferrin (Fe3+:Fe3+:TF)) [neuron] (association; PMID 27039308)
2. lactoferrin (Fe3+:LTF) + ITLN1 [neuron] => lactoferrin receptor complex (ITLN1:lactoferrin (Fe3+:LTF)) [neuron] (association; PMID 27039308)
3. iron-sulfur-cluster (iron (Fe3+:Fe2+)) [neuron] inhibits ACO1 [neuron] (PMID 21940823, 27293957)
4. iron-sulfur-cluster (iron (Fe3+:Fe2+)) [neuron] inhibits IREB2 [neuron] (PMID 21940823, 27293957)
5. SLC40A1 mRNA [neuron] => SLC40A1 [neuron] (translation; inhibited by IREB2 [neuron], ACO1 [neuron]; PMID 21940823, 27293957)
6. TFRC mRNA [neuron] => TFRC [neuron] (translation; catalysed by ACO1 [neuron], IREB2 [neuron]; PMID 21940823, 27293957)
7. APP mRNA [neuron] => APP [neuron] (translation; inhibited by IREB2 [neuron], ACO1 [neuron]; PMID 22610083, 25716857, 26545340)
8. SLC11A2 mRNA [neuron] => SLC11A2 [neuron] (translation; catalysed by IREB2 [neuron], ACO1 [neuron]; PMID 21940823, 27293957)
9. FTL mRNA [neuron] => FTL [neuron] (translation; inhibited by ACO1 [neuron], IREB2 [neuron]; PMID 21940823, 27293957)
10. FTH1 mRNA [neuron] => FTH1 [neuron] (translation; inhibited by ACO1 [neuron], IREB2 [neuron]; PMID 21465240, 21940823, 27293957)
11. holo-transferrin (Fe3+:TF) + TFRC [neuron] => transferrin receptor complex (holo-transferrin (TF:Fe3+):TFRC) [neuron] (association; PMID 24164678, 25231526, 21907822)
12. transferrin receptor complex (holo-transferrin (TF:Fe3+):TFRC) [neuron] => transferrin receptor complex (holo-transferrin (Fe3+:TF):TFRC) [early endosome] (catalysed by endocytic recycling [neuron]; PMID 21907822, 21878991)
13. transferrin receptor complex (holo-transferrin (Fe3+:TF):TFRC) [early endosome] => Fe3+ [late endosome] (PMID 21907822, 20161623)
14. transferrin receptor complex (holo-transferrin (Fe3+:TF):TFRC) [early endosome] => TFRC [recycling endosome] + TF [recycling endosome] (dissociation; catalysed by endocytic recycling [neuron]; PMID 20164305, 21907822)
15. Fe3+ [late endosome] => Fe2+ [late endosome] (catalysed by STEAP (STEAP3:STEAP1:STEAP2) [late endosome]; PMID 20161623)
16. Fe3+ [late endosome] => Fe2+ [late endosome] (catalysed by STEAP (STEAP2:STEAP1:STEAP3) [late endosome]; PMID 26106291, 25231526, 21907822)
17. Fe2+ [late endosome] => Fe2+ [neuron] (transport; catalysed by MCOLN1 [late endosome], SLC11A2 [late endosome]; PMID 18794901, 21907822, 20161623)
18. Fe2+ [late endosome] => labile iron pool (Fe2+:glutathione) [brain vascular endothelial cell] (transport; catalysed by SLC11A2 [late endosome]; PMID 26106291, 25231526, 25100994, 21348856)
19. Fe2+ [neuron] => Fe2+ (transport; catalysed by SLC40A1; PMID 25231526, 27039308)
20. Fe2+ [neuron] activates labile iron pool (Fe2+:glutathione) [neuron] (PMID 18794901, 21907822, 20161623)
21. hydrogen peroxide [neuron] + Fe2+ [neuron] => hydroxyl [neuron] + hydroxide [neuron] + Fe3+ [neuron] (PMID 20161623, 2172697)
22. Fe2+ => Fe3+ (catalysed by CP, HEPH; PMID 7539672, 25231526, 22171055, 27039308, 23424051)
23. Fe2+ => Fe2+ [neuron] (transport; catalysed by SLC11A2 [neuron]; PMID 27039308)
24. Fe2+ => Fe2+ [astrocyte] (transport; catalysed by TRP channel (TRPC1:TRPC6) [astrocyte]; PMID 23583428)
25. Fe2+ => Fe3+ (catalysed by ferroportin (HEPH:SLC40A1:CP) [astrocyte]; PMID 7539672, 27039308, 25656940, 17551833)
26. Fe2+ => Fe3+ (catalysed by ferroportin (SLC40A1:CP:HEPH) [brain vascular endothelial cell]; PMID 7539672, 26106291, 25231526, 27039308, 26236187)
27. Fe2+ => Fe2+ [astrocyte] (transport; catalysed by SLC11A2 [astrocyte], Iron:Ascorbate (Fe3+:ascorbate); PMID 26106291, 20161623, 20819077, 23583428, 17551833)
28. Fe3+ + TF => holo-transferrin (Fe3+:TF) (association; PMID 25231526, 25870938)
29. Fe3+ + TF => holo-transferrin (Fe3+:TF) (association; PMID 25870938)
30. TFRC [astrocyte] + holo-transferrin (Fe3+:TF) => transferrin receptor complex (TFRC:holo-transferrin (iron (Fe3+):TF)) [astrocyte] (association; PMID 26106291, 23583428, 17551833)
31. Fe2+ [astrocyte] => Fe2+ (transport; catalysed by ferroportin (HEPH:SLC40A1:CP) [astrocyte]; PMID 27039308)
32. labile iron pool (Fe2+:glutathione) [neuron] activates Ryanodine receptor [ER] (PMID 24653672, 27293957)
33. labile iron pool (Fe2+:glutathione) [neuron] may activate ROS [neuron] (PMID 24653672, 27293957)
34. Ca2+ [ER] => Ca2+ [neuron] (transport; catalysed by Ryanodine receptor [ER]; PMID 24653672, 27293957)
35. Ca2+ [neuron] activates Calcineurin (Ca2+) {active} [neuron] (PMID 24653672, 27293957)
36. DNM1L {phosphorylated at S637} [neuron] => DNM1L [neuron] (catalysed by Calcineurin (Ca2+) {active} [neuron]; PMID 24653672, 27293957)
37. DNM1L [neuron] activates mitochondrial fission [mitochodrial matrix] (PMID 24653672, 27293957)
38. DNM1L [neuron] activates mitochondrial fragmentation [mitochodrial matrix] (PMID 24653672, 27293957)
39. ROS [neuron] may activate Ryanodine receptor [ER] (PMID 24653672, 27293957)
40. Fe3+ [neuron] => Fe2+ [neuron] (catalysed by reducing agents (glutathione) [neuron]; PMID 21907822, 27293957)
41. Fe3+ [neuron] + neuromelanin [neuron] => neuromelanin pigment (neuromelanin:Fe3+) [neuron] (association; PMID 26455458)
42. neuromelanin pigment (neuromelanin:Fe3+) [neuron] => neuromelanin pigment (neuromelanin:Fe3+) (transport; catalysed by neuron death [neuron]; PMID 12631585)
43. neuromelanin pigment (neuromelanin:Fe3+) [neuron] inhibits hydroxyl [neuron] (PMID 26455458)
44. neuromelanin pigment (neuromelanin:Fe3+) => neuromelanin [microglia] + Fe3+ [microglia] (transport; catalysed by phagocytosis [microglia]; PMID 19957214, 25231526, 26455458, 23276965, 18343932)
45. complement C1q (C1QA) + neuromelanin pigment (neuromelanin:Fe3+) => Neuromelanin C1q complex (Fe3+:neuromelanin:complement C1q (C1QA)) (association; PMID 21343881)
46. superoxide [microglia] + Fe3+ [microglia] => O2 [microglia] + Fe2+ [microglia] (PMID 2172697)
47. hydrogen peroxide [microglia] + Fe2+ [microglia] => hydroxyl [microglia] + hydroxide [microglia] + Fe3+ [microglia] (PMID 2172697)
48. hydroxyl [microglia] activates ROS [microglia] (PMID 27293957)
49. O2 [microglia] => superoxide [microglia] (catalysed by NADPH oxidase complex [microglia]; PMID 22503440)
50. nitric oxide [microglia] + superoxide [microglia] => peroxynitrite [microglia] (association; PMID 15998743, 20195798)
51. superoxide [microglia] => hydrogen peroxide [microglia] (catalysed by SOD1 [microglia]; PMID 19427899)
52. peroxynitrite [microglia] activates ROS [microglia] (PMID 27293957)
53. hydrogen peroxide [microglia] activates signaling [microglia] (PMID 24597893)
54. neuromelanin [microglia] activates activated microglia M1 [microglia] (PMID 19957214, 25231526, 26455458, 23276965, 18343932)
55. activated microglia M1 [microglia] activates lactoferrin receptor complex (ITLN1:lactoferrin (Fe3+:LTF)) [microglia] (PMID 11731015)
56. MAC-1 (ITGAM:ITGB2) [microglia] => MAC-1 (ITGAM:ITGB2) [microglia] (catalysed by Neuromelanin C1q complex (Fe3+:neuromelanin:complement C1q (C1QA)); PMID 19957214, 22386596, 22503440, 19840553, 21343881)
57. AGER [microglia] => AGER [microglia] (catalysed by Neuromelanin C1q complex (Fe3+:neuromelanin:complement C1q (C1QA)); PMID 22386596, 19840553, 23169921)
58. AGER [microglia] => phagocytosis [microglia] (catalysed by MAC-1 (ITGAM:ITGB2) [microglia]; PMID 22386596)
59. MAC-1 (ITGAM:ITGB2) [microglia] activates NFkB cascade [microglia] (PMID 21248133)
60. MAC-1 (ITGAM:ITGB2) [microglia] => PI3K cascade [microglia] (PMID 22503440, 21232086)
61. MAC-1 (ITGAM:ITGB2) [microglia] activates phagocytosis [microglia] (PMID 19957214, 20721346, 19302484)
62. NFkB cascade [microglia] activates activated microglia M1 [microglia] (PMID 12631585)
63. PI3K cascade [microglia] activates NADPH oxidase complex [microglia] (PMID 23935251, 19957214, 22503440, 21232086)
64. NADPH oxidase complex [microglia] activates activated microglia M1 [microglia] (PMID 21232086)
65. AGER [microglia] activates MAPK cascade [microglia] (PMID 12631585, 22082983)
66. AGER [microglia] activates NFkB cascade [microglia] (PMID 22227007, 12631585)
67. MAPK cascade [microglia] activates activated microglia M1 [microglia] (PMID 12631585)
68. labile iron pool (Fe2+:glutathione) [brain vascular endothelial cell] activates Fe2+ [brain vascular endothelial cell] (PMID 26106291, 25231526)
69. Fe2+ [brain vascular endothelial cell] => Fe2+ (transport; catalysed by SLC40A1; PMID 26106291, 25231526, 27039308)
70. TF [recycling endosome] => TF (PMID 21907822)
71. TF [recycling endosome] => TF [blood vessel] (PMID 26106291)
72. Fe3+ [blood vessel] + TF [blood vessel] => holo-transferrin (Fe3+:TF) [blood vessel] (association; PMID 25231526, 20161623)
73. holo-transferrin (Fe3+:TF) [blood vessel] + TFRC [brain vascular endothelial cell] => transferrin receptor complex (TFRC:holo-transferrin (TF:iron (Fe3+))) [brain vascular endothelial cell] (association; PMID 26106291, 24164678, 25231526, 21907822)
74. transferrin receptor complex (TFRC:holo-transferrin (TF:iron (Fe3+))) [brain vascular endothelial cell] => transferrin receptor complex (holo-transferrin (TF:iron (Fe3+)):TFRC) [early endosome] (catalysed by endocytic recycling [brain vascular endothelial cell]; PMID 26106291, 25231526, 21907822, 21878991)
75. transferrin receptor complex (holo-transferrin (TF:iron (Fe3+)):TFRC) [early endosome] => TF [recycling endosome] + TFRC [recycling endosome] (dissociation; catalysed by endocytic recycling [brain vascular endothelial cell]; PMID 27457588, 26106291)
76. transferrin receptor complex (holo-transferrin (TF:iron (Fe3+)):TFRC) [early endosome] => transferrin receptor complex (holo-transferrin (TF:iron (Fe3+)):TFRC) [endosome] (PMID 27457588, 25315861)
77. TFRC [recycling endosome] => TFRC [brain vascular endothelial cell] (PMID 26106291)
78. TFRC [recycling endosome] => TFRC [neuron] (PMID 21907822)
79. transferrin receptor complex (holo-transferrin (TF:iron (Fe3+)):TFRC) [endosome] => holo-transferrin (iron (Fe3+):TF) + TFRC [brain vascular endothelial cell] (dissociation; PMID 27457588, 25315861)
80. APP [neuron] activates SLC40A1 (PMID 22286308, 22310680, 25716857)
81. SLC40A1 => (degraded) (catalysed by HAMP; PMID 25231526, 25115800, 27039308, 27298749)
82. non-vesicular iron import [neuron] activates SLC11A2 [neuron] (PMID 20161623)
83. NO [neuron] activates ACO1 [neuron] (PMID 25716857)
84. NO [neuron] activates IREB2 [neuron] (PMID 25716857)
85. DMT1 (SLC11A2:SLC11A2 {isoform 1B}) [neuron] => DMT1 (SLC11A2 {ubiquitinated}:SLC11A2 {ubiquitinated, isoform 1B}) [neuron] (catalysed by PRKN [neuron], NEDD4L [neuron]; PMID 20089134, 20959604, 19706893, 27039308, 24475238)
86. DMT1 (SLC11A2 {ubiquitinated}:SLC11A2 {ubiquitinated, isoform 1B}) [neuron] activates (degraded) (PMID 20089134, 20959604, 19706893, 27039308, 24475238)
87. holo-transferrin (Fe3+:TF) => iron (Fe3+:Fe2+) [mitochodrial matrix] (transport; catalysed by 'kiss and run' vesicle contact [neuron]; PMID 20495089, 17376890, 21907822, 27293957)
88. ATP [astrocyte] => Iron:ATP (ATP:Fe3+) (transport; PMID 23583428)
89. citrate [astrocyte] => Iron:Citrate (citrate:Fe3+) (transport; PMID 23583428)
90. SLC11A2 [late endosome] => SLC11A2 [early endosome] (transport; catalysed by retromer (VPS35) [late endosome]; PMID 20164305, 26203154)
91. ascorbate [astrocyte] => Iron:Ascorbate (Fe3+:ascorbate) (transport; PMID 23583428)
92. holo-transferrin (Fe3+:TF) [neuron] => holo-transferrin (Fe3+:TF) [mitochodrial matrix] (transport; catalysed by TFR2 [mitochodrial matrix]; PMID 19250966, 27039308)
93. holo-transferrin (Fe3+:TF) [mitochodrial matrix] activates complex I [mitochodrial matrix] (PMID 24624085)
94. FTL mRNA [nucleus] => FTL mRNA [neuron] (transport; PMID 21940823, 27293957)
95. FTH1 mRNA [nucleus] => FTH1 mRNA [neuron] (transport; PMID 21940823, 27293957)
96. TFRC mRNA [nucleus] => TFRC mRNA [neuron] (transport; PMID 21940823, 27293957)
97. SLC11A2 mRNA [nucleus] => SLC11A2 mRNA [neuron] (transport; PMID 21940823, 27293957)
98. APP mRNA [nucleus] => APP mRNA [neuron] (transport; PMID 22610083, 25716857, 26545340)
99. SLC40A1 mRNA [nucleus] => SLC40A1 mRNA [neuron] (transport; PMID 21940823, 27293957)
100. astrocyte activation [astrocyte] activates HAMP [astrocyte] (PMID 26106291, 25355056)
101. astrocyte activation [astrocyte] activates SLC11A2 [astrocyte] (PMID 23583428)
102. ferroportin (HEPH:SLC40A1:CP) [astrocyte] => (degraded) (catalysed by HAMP [astrocyte]; PMID 25115800, 27039308)
103. NDFIP1 [neuron] activates NEDD4L [neuron] (PMID 25467637, 20959604, 19706893, 24475238)
104. Fe3+ [lysosome] => Fe2+ [lysosome] (catalysed by STEAP (STEAP2:STEAP3:STEAP1) [lysosome]; PMID 20161623)
105. Fe2+ [lysosome] activates Fe2+ [lipofuscin] (PMID 21907822)
106. hydrogen peroxide [lysosome] + Fe2+ [lysosome] => hydroxyl [lysosome] + hydroxide [lysosome] + Fe3+ [lysosome] (PMID 2172697, 18278576)
107. Fe2+ [lysosome] => Fe2+ [neuron] (transport; catalysed by MCOLN1 [lysosome]; PMID 18794901, 20161623)
108. Fe3+ [lysosome] activates Fe3+ [lipofuscin] (PMID 21907822)
109. Fe3+ [lysosome] => Fe2+ [lysosome] (catalysed by reducing agents (glutathione) [lysosome]; PMID 21907822)
110. Fe3+ [lysosome] activates Fe3+ [lysosome] (PMID 21907822)
111. hydroxyl [lysosome] activates generic peptide {peroxidizeed} [lipofuscin] (PMID 21907822, 18278576)
112. hydroxyl [lysosome] activates peroxidized lipids [lipofuscin] (PMID 21907822, 18278576)
113. hydroxyl [lysosome] activates lysosomal membrane permeabilization [lysosome] (PMID 21907822)
114. lysosomal membrane permeabilization [lysosome] activates apoptosis [lysosome] (PMID 21907822)
115. mitophagy [neuron] activates iron (Fe2+:Fe3+):heme [lysosome] (PMID 21907822, 27081553)
116. mitophagy [neuron] activates iron-sulfur-cluster (iron (Fe2+:Fe3+)) [lysosome] (PMID 21907822, 27081553)
117. iron (Fe2+:Fe3+):heme [lysosome] => Fe3+ [lysosome] (catalysed by hydrolase [lysosome]; PMID 21907822)
118. iron (Fe2+:Fe3+):heme [lysosome] => Fe2+ [lysosome] (catalysed by hydrolase [lysosome]; PMID 21907822)
119. iron-sulfur-cluster (iron (Fe2+:Fe3+)) [lysosome] => Fe2+ [lysosome] (catalysed by hydrolase [lysosome]; PMID 21907822)
120. iron-sulfur-cluster (iron (Fe2+:Fe3+)) [lysosome] => Fe3+ [lysosome] (catalysed by hydrolase [lysosome]; PMID 21907822)
121. MCOLN1 [lysosome] activates mucolipidosis type IV [neuron] (PMID 18794901)
122. Fe2+ => Fe3+ (catalysed by FTH1; PMID 27039308, 2776883)
123. Fe2+ => Fe2+ [mitochodrial matrix] (transport; catalysed by SLC25A37 [mitochodrial matrix], SLC25A28 [mitochodrial matrix]; PMID 24164678, 21907822, 25100994, 21348856)
124. Fe2+ [mitochodrial matrix] => iron (Fe3+:Fe2+) (catalysed by FXN [mitochodrial matrix], ISC biosynthesis [mitochodrial matrix]; PMID 20495089, 24164678, 11167127, 19997898, 24624085)
125. Fe2+ [mitochodrial matrix] => iron (Fe3+:Fe2+) (catalysed by FXN [mitochodrial matrix], heme biosynthesis [mitochodrial matrix]; PMID 20495089)
126. Fe2+ [mitochodrial matrix] activates Fe2+ [mitochodrial matrix] (PMID 19133145)
127. Fe2+ [mitochodrial matrix] => Fe3+ (catalysed by FTMT; PMID 21907822, 24596558)
128. hydrogen peroxide [mitochodrial matrix] + Fe2+ [mitochodrial matrix] => hydroxyl [mitochodrial matrix] + hydroxide [mitochodrial matrix] + Fe3+ [mitochodrial matrix] (PMID 2172697, 27293957)
129. superoxide [mitochodrial matrix] + Fe3+ [mitochodrial matrix] => O2 [mitochodrial matrix] + Fe2+ [mitochodrial matrix] (PMID 2172697)
130. Fe3+ [mitochodrial matrix] activates Fe3+ [mitochodrial matrix] (PMID 19133145)
131. hydroxyl [mitochodrial matrix] activates ROS [mitochodrial matrix] (PMID 27293957)
132. generic protein {dopaminoquinone} [mitochodrial matrix] inhibits ETC [mitochodrial matrix] (PMID 19332121, 26455458)
133. ferritin (FTL:Fe3+:FTH1) [neuron] => ferritin (Fe3+:FTL:FTH1) [lysosome] (PMID 21907822)
134. ferritin (FTL:Fe3+:FTH1) [neuron] inhibits ROS [neuron] (PMID 21907822, 18929623)
135. ferritin (FTL:Fe3+:FTH1) [neuron] activates haemosiderin (Fe3+) [neuron] (PMID 23820773)
136. Fe3+ activates Fe3+ [lysosome] (PMID 21907822)
137. FTL activates NBIA [neuron] (PMID 25870938)
138. FTL => (degraded) (catalysed by hydrolase [lysosome]; PMID 21907822)
139. FXN [mitochodrial matrix] activates friedreich ataxia [mitochodrial matrix] (PMID 24164678, 23936609, 11167127, 19997898)
140. FTH1 => (degraded) (catalysed by hydrolase [lysosome]; PMID 21907822)
141. paraquat [mitochodrial matrix] activates superoxide [mitochodrial matrix] (PMID 18039652)
142. superoxide [mitochodrial matrix] => hydrogen peroxide [mitochodrial matrix] (catalysed by SOD2 [mitochodrial matrix]; PMID 19427899, 27293957)
143. hydrogen peroxide [mitochodrial matrix] activates hydrogen peroxide [neuron] (PMID 21907822)
144. hydrogen peroxide [mitochodrial matrix] => H2O [mitochodrial matrix] (catalysed by PRDX [mitochodrial matrix], CAT [mitochodrial matrix], GPX [mitochodrial matrix]; PMID 19427899)
145. hydrogen peroxide [neuron] activates hydrogen peroxide [lysosome] (PMID 21907822, 18278576)
146. ferritin (FTH1:FTL:Fe3+) [blood vessel] + SCARA5 [brain vascular endothelial cell] => SCARA:Ferritin (ferritin (FTL:Fe3+:Fe3+:FTH1):SCARA5) [brain vascular endothelial cell] (association; PMID 25259650, 20161623)
147. oxidative phosphorylation [mitochodrial matrix] activates superoxide [mitochodrial matrix] (PMID 19427899, 27293957)
148. SLC40A1 => (degraded) (catalysed by HAMP [brain vascular endothelial cell]; PMID 25115800, 27039308, 26236187)
149. PLA2G6 [mitochodrial matrix] activates NBIA [mitochodrial matrix] (PMID 27081553, 25870938)
150. COASY [mitochodrial matrix] activates NBIA [mitochodrial matrix] (PMID 25870938)
151. PANK2 [mitochodrial matrix] activates NBIA [mitochodrial matrix] (PMID 25870938)
152. NADPH [astrocyte] + heme + O2 [astrocyte] => CO [astrocyte] + NADP+ [astrocyte] + Biliverdin [astrocyte] + Fe2+ [astrocyte] (catalysed by HMOX1 [astrocyte]; PMID 19457088)
153. Biliverdin [astrocyte] inhibits ROS [astrocyte] (PMID 19457088)
154. Biliverdin [astrocyte] => Bilirubin [astrocyte] (catalysed by BLVRA [astrocyte]; PMID 19457088)
155. MT ferritin (Fe3+:FTMT) [mitochodrial matrix] inhibits ROS [mitochodrial matrix] (PMID 21907822, 24596558)
156. LRRK2 [neuron] activates lipofuscin [lipofuscin] (PMID 20457918)
157. lipofuscin [lipofuscin] activates ceroid lipofuscinosis, neuronal [lysosome] (PMID 16714284, 24209439)
158. lipofuscin [lipofuscin] inhibits autophagy [lysosome] (PMID 21907822)
159. lipofuscin [lipofuscin] inhibits lysosome [lysosome] (PMID 21907822, 18278576)
160. ATP13A2 [lysosome] activates ceroid lipofuscinosis, neuronal [lysosome] (PMID 22388936, 25870938)
161. ATP13A2 [lysosome] activates NBIA [neuron] (PMID 20310007, 25870938, 21469196)
162. ATP13A2 [lysosome] activates KRS [neuron] (PMID 25231526, 25870938)
163. iron (Fe3+) => Fe3+ [late endosome] (PMID 26106291, 25231526, 21907822)
164. dopamine metabolisms [neuron] activates hydrogen peroxide [neuron] (PMID 23665395)
165. ER stress [neuron] activates hydrogen peroxide [neuron] (PMID 25120434, 24702237)
166. dopamine [neuron] activates neuromelanin biosynthetic process [neuron] (PMID 12946053, 11724917, 26455458, 24155156)
167. neuromelanin biosynthetic process [neuron] activates neuromelanin [neuron] (PMID 12946053, 11724917, 26455458, 24155156, 18278576)
168. MAPT [neuron] activates APP [neuron] (PMID 22286308, 22310680)
169. CP activates NBIA (PMID 25870938, 25656940)
170. neuroinflammation activates HAMP (PMID 24659348, 26160612, 23506423)
171. lactoferrin (Fe3+:LTF) + ITLN1 [microglia] => lactoferrin receptor complex (ITLN1:lactoferrin (Fe3+:LTF)) [microglia] (association; PMID 27039308)
172. Fe2+ [oligodendrocyte] activates myelination [oligodendrocyte] (PMID 20161623, 18837051)
173. L-Arg [microglia] => nitric oxide [microglia] (catalysed by NOS2 [microglia]; PMID 19655259, 11463332, 20195798)
174. nitric oxide [microglia] activates signaling [microglia] (PMID 24597893)
175. TF [choroid plexus] => TF [ventricle] (transport; PMID 25231526, 20199661)
176. TF [ventricle] => TF (PMID 27039308, 20199661)
177. neuromelanin granules [neuromelanin granules] may inhibit lysosome [lysosome] (PMID 25701813)
178. neuromelanin granules [neuromelanin granules] => neuromelanin granules [neuromelanin granules] (PMID 25701813, 18278576)
179. neuromelanin granules [neuromelanin granules] => neuromelanin granules [neuromelanin granules] (PMID 15851778)

Genes: TF, TFRC, STEAP3, STEAP1, STEAP2, FTL, FTH1, SCARA5, HEPH, SLC40A1, CP, LTF, ITLN1, C1QA, ITGAM, ITGB2, SLC11A2, TRPC1, TRPC6, VPS35, FTMT, TFR2, FXN, ACO1, IREB2, BLVRA, MCOLN1, PRKN, NDFIP1, NEDD4L, HAMP, MAPT, LRRK2, ATP13A2, PANK2, COASY, PLA2G6, DNM1L, APP, RAB5A, RAB7A, AGER, SOD2, CAT, SOD1, NOS2, HMOX1, SLC25A37, SLC25A28

Small molecules and drugs: Fe3+, Fe2+, glutathione, heme, citrate, ascorbate, ATP, neuromelanin, Ca2+, peroxidized lipids, lipids, Biliverdin, ROS, Bilirubin, CO, NADP+, NADPH, O2, hydrogen peroxide, hydroxyl, hydroxide, dopamine, NO, superoxide, paraquat, H2O, nitric oxide, peroxynitrite, L-Arg

Outcomes and processes: ceroid lipofuscinosis, neuronal, autophagy, apoptosis, friedreich ataxia, neuromelanin biosynthetic process, dopamine metabolisms, ER stress, oxidative phosphorylation, NBIA, KRS, mitochondrial fission, mitochondrial fragmentation, neuroinflammation, mucolipidosis type IV, non-vesicular iron import, myelination, ETC, MAPK cascade, phagocytosis, neuron death, NFkB cascade, PI3K cascade, activated microglia M1, endocytic recycling, astrocyte activation, heme biosynthesis, ISC biosynthesis, signaling, mitophagy, 'kiss and run' vesicle contact, lysosomal membrane permeabilization

Map: Iron metabolism
Parkinson's Disease Map.